Caption: (1,3;1,4)-β-glucan synthesis pathway: black solid arrows indicate the direction of the substance reaction; green dashed arrows indicate enzyme catalysis.; the red glycosidic bonds are β-1,3 glycosidic bonds, and the purple glycosidic bonds are β-1,4 glycosidic bonds
Paper: β-Glucan Synthesis Gene Family in Crops: Advances in Classification, Function, and Regulation. Xin Huang, et al. Curr Issues Mol Biol. 2025 Dec;47(12). PMC12732049, F3
Pathway figure: (1,3;1,4)-Beta-glucan synthesis pathway: black solid arrows indicate the direction of the substance reaction; green dashed arrows indicate enzyme catalysis
